CYP3A4
Type: protein
Organism: Homo sapiens
Identifier: P08684
Protein name: Cytochrome P450 3A4

Curated causal relations that act on it:
- DBP (D site-binding protein) increases the expression of CYP3A4 by transcriptional regulation (indirect).
  Evidence (PMID 18004209; Homo sapiens, Hep-G2 cell): The oscillation in the expression of the CYP3A4 gene seemed to be the underlying cause of the rhythmic change in its metabolic activity. Luciferase reporter gene analysis and electrophoretic mobility shift assay revealed that the circadian transcriptional factor, D-site-binding protein (DBP), activated the transcription of the CYP3A4 gene by binding to the DNA sequence near the upstream of the transcriptional start site. The transactivation of the CYP3A4 gene by DBP was repressed by the E4 promoter-binding protein-4 (E4BP4), a negative component of the circadian clock.
- NR1I2 (Nuclear receptor subfamily 1 group I member 2) increases the expression of CYP3A4 by transcriptional regulation (indirect).
  Evidence (PMID 18540626; Homo sapiens, intestinal cell line): Among approximately 40 kinds of phytochemicals, tangeretin and ginkgolides A and B markedly induced the PXR-dependent transcriptional activity and also the activity of the human MDR1 promoter. The expression levels of MDR1 mRNA as well as of CYP3A4 mRNA, another gene regulated by PXR, were significantly increased by these phytochemicals.
- VDR (Vitamin D3 receptor) increases the expression of CYP3A4 by transcriptional regulation (indirect).
  Evidence (PMID 12147248; Homo sapiens): Expression of cytochrome P450 3A4 (CYP3A4) is induced by 1,25-dihydroxyvitamin D(3)(1,25(OH)(2)D(3)) in Caco-2 cells. However, since a typical vitamin D responsive element has not been found in the 5(')-flanking region of the CYP3A4 gene, the mechanism of 1,25(OH)(2)D(3)-induced CYP3A4 mRNA expression is poorly understood. In the present study, we demonstrated that vitamin D receptor (VDR) is a critical factor for the induction using the antisense oligonucleotide technique.
- ritonavir (chemical) down-regulates the activity of CYP3A4 by chemical inhibition.
  Evidence (PMID 18285471; in vitro): Ritonavir is the most potent and efficacious inhibitor of cytochrome P4503A (CYP3A
- NFIL3 (Nuclear factor interleukin-3-regulated protein) represses the expression of CYP3A4 by transcriptional regulation (indirect).
  Evidence (PMID 18004209; Homo sapiens, Hep-G2 cell): The oscillation in the expression of the CYP3A4 gene seemed to be the underlying cause of the rhythmic change in its metabolic activity. Luciferase reporter gene analysis and electrophoretic mobility shift assay revealed that the circadian transcriptional factor, D-site-binding protein (DBP), activated the transcription of the CYP3A4 gene by binding to the DNA sequence near the upstream of the transcriptional start site. The transactivation of the CYP3A4 gene by DBP was repressed by the E4 promoter-binding protein-4 (E4BP4), a negative component of the circadian clock.